Organisms with evidence: not recorded in this copy
Source: MetaCyc

Steps:
1. L-cysteine + a [bis(guanylyl molybdopterin) cofactor chaperone]-L-cysteine => L-alanine + a [bis(guanylyl molybdopterin) cofactor chaperone]-S-sulfanyl-L-cysteine (EC 2.8.1.7)
   enzyme: L-cysteine:[protein cysteine] sulfurtransferase, gene not recorded
2. bis(guanylyl molybdopterin) cofactor + a bis(guanylyl molybdopterin) cofactor chaperone => a [bis(guanylyl molybdopterin) cofactor chaperone]-bis(guanylyl molybdopterin) cofactor
   no enzyme is linked to this step in the database
3. a [bis(guanylyl molybdopterin) cofactor chaperone]-bis(guanylyl molybdopterin) cofactor + a [bis(guanylyl molybdopterin) cofactor chaperone]-S-sulfanyl-L-cysteine + a reduced unknown electron carrier => a [bis(guanylyl molybdopterin) cofactor chaperone]-L-cysteine + sulfo-bis(guanylyl molybdopterin) cofactor + H2O + an oxidized unknown electron carrier (EC 2.8.1.-)
   no enzyme is linked to this step in the database
   follows step 1

Pathway name: bis(guanylyl molybdopterin) cofactor sulfurylation

Identifier: PWY-8164
Synonyms: sulfo-bis(guanylyl molybdopterin) cofactor biosynthesis; bis-MGD sulfulylation
Pathway class: Molybdenum-Containing Cofactor Biosynthesis
Linked pathways: MoO2-molybdopterin cofactor -> molybdopterin biosynthesis; bis(guanylyl molybdopterin) cofactor -> bis(guanylyl molybdenum cofactor) biosynthesis
Expected taxonomic range: Bacteria; Archaea
